Reaction: water (CHEBI:15377) + single-stranded DNA (CHEBI:9160) => 5'-end 2'-deoxyribonucleotide(2-) residue (CHEBI:136412) + 2'-deoxynucleoside 3'-monophosphate(2-) (CHEBI:131705) + hydron (CHEBI:15378)

Mechanism proposal 1 (rating 3 of 3): This enzyme catalyses a one step reaction which proceeds through a pentavalent transition state. His 41 acts as a general base to deprotonate water, activating it for nucleophilic attack on the phosphorus atom. This causes the P-O3' bond to break, and at the same time, His 105' protonates the O3' atom of the leaving group. Ca2+ (and possibly His 43) stabilise the pentavalent transition state.
Step 1. His41 deprotonates water, which attacks the phosphate of DNA in a nucleophilic substitution that results in the cleavage of the phosphate bond, the 5' end of the DNA molecule reprotonates from His105B.
Step 2. His105B deprotonates His41.
Chemical components: inferred reaction step, overall product formed, bimolecular nucleophilic substitution, hydrolysis, native state of enzyme regenerated, overall reactant used, proton transfer
References: (PMID:10075917); (PMID:11327769)

Catalytic residues:
- Asn62 (Asn62 in PDB 1en7 chain A, CATH 3.40.1800.10): metal ligand
- Asp40 (Asp40 in PDB 1en7 chain A, CATH 3.40.1800.10): metal ligand
- His43 (His43 in PDB 1en7 chain A, CATH 3.40.1800.10): electrostatic stabiliser, hydrogen bond donor
- Glu65 (Glu65 in PDB 1en7 chain A, CATH 3.40.1800.10): electrostatic stabiliser, hydrogen bond donor
- His41 (His41 in PDB 1en7 chain A, CATH 3.40.1800.10): hydrogen bond acceptor, hydrogen bond donor, proton acceptor, proton donor
- His105 (His105 in PDB 1en7 chain B, CATH 1.10.720.10): hydrogen bond acceptor, hydrogen bond donor, proton acceptor, proton donor

The enzyme is crossover junction endodeoxyribonuclease (EC 3.1.22.4), M-CSA entry 161. Reference protein: 49 (P13340) of Enterobacteria phage T4 (Bacteriophage T4).
Endonuclease VII from Bacteriophage t4 is a junction-resolving enzyme. It has a broad substrate specificity, and recognises a variety of branched DNA structures and other structural perturbations in DNA such as Y-junctions, heteroduplex loops and abasic sites.
